EHD3 (Homo sapiens): relations recorded in Comparative Toxicogenomics Database
Gene-to-gene relations here were derived automatically, often by joining two papers through a shared chemical. They need not mean that one gene acts on the other.

EHD3 has its expression controlled by TGFB1 [PMID 30165855].
EHD3 is affected by 17beta-estradiol [PMID 30165855]; 3-methylcholanthrene [PMID 20348232]; 4-phenylbutyric acid [PMID 14583596]; 5-aza-2'-deoxycytidine [PMID 17330099]; Aflatoxin B2 alpha [PMID 30157460]; CGP 52608 [PMID 28238834]; Lactic Acid [PMID 30851411]; N(alpha)-methyl-L-tryptophan [PMID 31054353]; aristolochic acid A [PMID 33212167]; benzo[a]pyrene [PMID 27901495, 30157460]; bisphenol A [PMID 29275510]; cadmium atom [PMID 35301059]; cisplatin [PMID 27392435]; doxorubicin [PMID 29803840]; lead(0) [PMID 28903495]; sodium arsenite [PMID 22714537]; trichostatin A [PMID 24935251]; triclosan [PMID 30510588]; valproic acid [PMID 17963808, 23179753, 24935251, 25979313, 28001369, 29154799]; vorinostat [PMID 17330099].
EHD3 is in a complex with AHR; RORA.